Menaquinone biosynthesis in Citrobacter koseri (strain ATCC BAA-895 / CDC 4225-83 / SGSC4696)

Class: Quinol/quinone metabolism

Member: o-succinylbenzoate synthase, gene menC (CKO_00529), UniProt A8ADX2, EC 4.2.1.113
  (1R,6R)-6-hydroxy-2-succinyl-cyclohexa-2,4-diene-1-carboxylate = 2-succinylbenzoate + H2O [RHEA:10196]
  Cofactors: a divalent metal cation
  Evidence for the pathway: by sequence model
Member: 2-succinyl-5-enolpyruvyl-6-hydroxy-3-cyclohexene-1-carboxylate synthase, gene menD (CKO_00526), UniProt A8ADW9, EC 2.2.1.9
  isochorismate + 2-oxoglutarate + H(+) = 5-enolpyruvoyl-6-hydroxy-2-succinyl-cyclohex-3-ene-1-carboxylate + CO2 [RHEA:25593]
  Cofactors: Mg(2+), Mn(2+), thiamine diphosphate
  Function: Catalyzes the thiamine diphosphate-dependent decarboxylation of 2-oxoglutarate and the subsequent addition of the resulting succinic semialdehyde-thiamine pyrophosphate anion to isochorismate to yield 2-succinyl-5-enolpyruvyl-6-hydroxy-3-cyclohexene-1-carboxylate (SEPHCHC).
  Evidence for the pathway: by sequence model
Member: 2-succinyl-6-hydroxy-2,4-cyclohexadiene-1-carboxylate synthase, gene menH (CKO_00527), UniProt A8ADX0, EC 4.2.99.20
  5-enolpyruvoyl-6-hydroxy-2-succinyl-cyclohex-3-ene-1-carboxylate = (1R,6R)-6-hydroxy-2-succinyl-cyclohexa-2,4-diene-1-carboxylate + pyruvate [RHEA:25597]
  Function: Catalyzes a proton abstraction reaction that results in 2,5-elimination of pyruvate from 2-succinyl-5-enolpyruvyl-6-hydroxy-3-cyclohexene-1-carboxylate (SEPHCHC) and the formation of 2-succinyl-6-hydroxy-2,4-cyclohexadiene-1-carboxylate (SHCHC).
  Evidence for the pathway: by sequence model

Sub-pathway: menaquinol from 1,4-dihydroxy-2-naphthoate
Step 2 of 2: Ubiquinone/menaquinone biosynthesis C-methyltransferase UbiE, gene ubiE (CKO_00176), UniProt A8ACY2, EC 2.1.1.163, 2.1.1.201
  a 2-demethylmenaquinol + S-adenosyl-L-methionine = a menaquinol + S-adenosyl-L-homocysteine + H(+) [RHEA:42640]
  a 2-methoxy-6-(all-trans-polyprenyl)benzene-1,4-diol + S-adenosyl-L-methionine = a 5-methoxy-2-methyl-3-(all-trans-polyprenyl)benzene-1,4-diol + S-adenosyl-L-homocysteine + H(+) [RHEA:28286]
  Function: Methyltransferase required for the conversion of demethylmenaquinol (DMKH2) to menaquinol (MKH2) and the conversion of 2-polyprenyl-6-methoxy-1,4-benzoquinol (DDMQH2) to 2-polyprenyl-3-methyl-6-methoxy-1,4-benzoquinol (DMQH2).
  Evidence for the pathway: by sequence model
